MNXR103598: RE2049

Reaction: nitrite + 4-hydroxyphenylacetate = (3-nitro-4-oxidophenyl)acetate
Not balanced or not checked.
Compounds:
- nitrite (MNXM107; chebi:16301), NO2, charge -1, SMILES O=N[O-]
- 4-hydroxyphenylacetate (MNXM735208; chebi:48999), C8H7O3, charge -1, SMILES O=C([O-])CC1=CC=C(O)C=C1
- (3-nitro-4-oxidophenyl)acetate (MNXM31169; chebi:71332), C8H5NO5, charge -2, SMILES O=C([O-])CC1=CC=C([O-])C([N+](=O)[O-])=C1

The same reaction in each source database:
- BiGG RE2049C (RE2049): 2 H+ + 4-hydroxy-3-nitrophenylacetate = Nitrite + 4-Hydroxyphenylacetate
- VMH RE2049C: 4-hydroxyphenylacetate + Nitrite => 2 h + 4-hydroxy-3-nitrophenylacetate
